Organism: Serratia proteamaculans (strain 568)

Sub-pathway: L-glutamate and succinate from L-arginine
Step 2 of 5: N-succinylarginine dihydrolase, gene astB (Spro_2841), UniProt A8GFQ2, EC 3.5.3.23
  N(2)-succinyl-L-arginine + 2 H2O + 2 H(+) = N(2)-succinyl-L-ornithine + 2 NH4(+) + CO2 [RHEA:19533]
  Evidence for the pathway: by sequence model
Step 4 of 5: N-succinylglutamate 5-semialdehyde dehydrogenase, gene astD (Spro_2842), UniProt A8GFQ3, EC 1.2.1.71
  N-succinyl-L-glutamate 5-semialdehyde + NAD(+) + H2O = N-succinyl-L-glutamate + NADH + 2 H(+) [RHEA:10812]
  Function: Catalyzes the NAD-dependent reduction of succinylglutamate semialdehyde into succinylglutamate.
  Evidence for the pathway: by sequence model
Step 5 of 5: Succinylglutamate desuccinylase, gene astE (Spro_2840), UniProt A8GFQ1, EC 3.5.1.96
  N-succinyl-L-glutamate + H2O = L-glutamate + succinate [RHEA:15169]
  Cofactors: Zn(2+)
  Function: Transforms N(2)-succinylglutamate into succinate and glutamate.
  Evidence for the pathway: by sequence model

Pathway: L-arginine degradation via AST pathway (amino-acid degradation) in Serratia proteamaculans (strain 568).
